An enzyme

Name of this enzyme: Deleted entry
EC 3.2.1.90
Class: Hydrolases > Glycosylases > Glycosidases, i.e. enzymes that hydrolyse O- and S-glycosyl compounds

[Comment]
- Deleted entry: arabinogalactan endo-1,3-beta-galactosidase. The enzyme was not sufficiently characterized to warrant an EC number

[History]
- EC 3.2.1.90 created 1976, deleted 2001
